EC 1.1.1.174: cyclohexane-1,2-diol dehydrogenase

Reaction catalysed:
- trans-cyclohexane-1,2-diol + NAD(+) = 2-hydroxycyclohexan-1-one + NADH + H(+)
Comments:
- Also oxidizes, more slowly, the cis isomer and 2-hydroxycyclohexanone.
Class: Oxidoreductases (EC 1.-.-.-) > Acting on the CH-OH group of donors (EC 1.1.-.-) > With NAD(+) or NADP(+) as acceptor (EC 1.1.1.-)
Rhea reactions: trans-cyclohexane-1,2-diol + NAD(+) = 2-hydroxycyclohexan-1-one + NADH + H(+) (RHEA:18141)
